MNXR184110: 4-hydroxy-3-methylbut-2-enyl diphosphate reductase

Reaction: (2E)-4-hydroxy-3-methylbut-2-enyl diphosphate + 2 H(+) + 2 Reduced-ferredoxins = 2 Oxidized-ferredoxins + isopentenyl diphosphate + H2O
Mass and charge balanced.
Compounds:
- (2E)-4-hydroxy-3-methylbut-2-enyl diphosphate (MNXM1370498; chebi:128753), C5H9O8P2, charge -3, SMILES C/C(=C\COP(=O)([O-])OP(=O)([O-])[O-])CO
- H(+) (MNXM1; mnx:PROTON), H, charge 1, SMILES [H+]
- Reduced-ferredoxins (MNXM681091; seedM:cpd28082), Fe2S2*8, charge 5, SMILES [*][*][Fe+2]1([*][*])S[Fe+3]([*][*])([*][*])S1
- Oxidized-ferredoxins (MNXM588581; seedM:cpd27757), Fe2S2*8, charge 6, SMILES [*][*][Fe+3]1([*][*])S[Fe+3]([*][*])([*][*])S1
- isopentenyl diphosphate (MNXM83; chebi:128769), C5H9O7P2, charge -3, SMILES C=C(C)CCOP(=O)([O-])OP(=O)([O-])[O-]
- H2O (WATER; mnx:WATER), H2O, charge 0, SMILES [H]O[H]
EC numbers: 1.17.7.4 (4-hydroxy-3-methylbut-2-enyl diphosphate reductase)

The same reaction in each source database:
- ModelSEED rxn41546: H2O + Isopentenyldiphosphate + 2 Oxidized-ferredoxins = 2 H+ + 1-Hydroxy-2-methyl-2-butenyl 4-diphosphate + 2 Reduced-ferredoxins
